# Acetyl esterase (gene AES, UniProt Q5PFJ2, HMDBP12746)

Organism: Salmonella enterica subsp. enterica serovar Paratyphi A str. ATCC 9150
EC: 3.1.1.-
Specific function: Displays esterase activity towards short chain fatty esters (acyl chain length of up to 8 carbons). Able to hydrolyze triacetylglycerol (triacetin) and tributyrylglycerol (tributyrin), but not trioleylglycerol (triolein) or cholesterol oleate. Negatively regulates MalT activity by antagonizing maltotriose binding. Inhibits MelA galactosidase activity.
Domains: Abhydrolase_3 (PF07859)

## Associated metabolites
tributyrylglycerol

## Gene Ontology
Cellular component: cytoplasm
Molecular function: carboxylic ester hydrolase activity

## References
PMID 15531882